Jak-STAT signaling pathway
Signed signalling graph, receptors to effectors. Organism: Homo sapiens.

- PIAS3 (any of PIAS3, PIAS4, PIAS1, PIAS2) inhibits (-) IRF9 STAT1 STAT1
- PTPN6 inhibits (-) JAK1 IL22RA2
- STAM2 (any of STAM2, STAM) activates (+) JAK1 IL22RA2
- FHL1 inhibits (-) IRF9 STAT1 STAT1
- PTPN2 inhibits (-) IRF9 STAT1 STAT1
- PTPN2 inhibits (-) JAK1 IL22RA2
- IL24 (any of IL24, CSF2, CTF1, IFNL2, IFNL3, IFNL1, IL19, IFNE, IFNA1, IFNA2, IFNA4, IFNA5, IFNA6, IFNA7, IFNA8, IFNA10, IFNA13, IFNA14, IFNA16, IFNA17, IFNA21, IFNB1, IFNG, IFNW1, IL2, IL3, IL4, IL5, IL6, IL7, IL9, IL10, IL11, IL12A, IL12B, IL13, IL15, LIF, OSM, IL20, IL22, IL23A, IL17D, IFNK, IL21, TSLP) activates (+) JAK1 IL22RA2
- CNTF (any of CNTF, CSF3, CSH1, CSH2, EPO, GH1, GH2, LEP, PRL, THPO) activates (+) JAK1 IL22RA2
- CREBBP (any of CREBBP, EP300) activates (+) IRF9 STAT1 STAT1
- IRF9 STAT1 STAT1 (any of IRF9, STAT1, STAT2, STAT3, STAT4, STAT5A, STAT5B, STAT6, STAT1, STAT2, STAT3, STAT4, STAT5A, STAT5B, STAT6) activates (+) MYC; MCL1; PIM1; CCND1; CDKN1A; BCL2L1; AOX1; GFAP; BCL2; SOCS4
- SOCS4 (any of SOCS4, SOCS7, SOCS1, SOCS2, SOCS3, SOCS6, SOCS5) inhibits (-) JAK1 IL22RA2
- JAK1 IL22RA2 (any of JAK1, JAK2, JAK3, TYK2, IL22RA2, CNTFR, CSF2RA, CSF2RB, CSF3R, IL23R, IFNLR1, EPOR, GHR, IFNAR1, IFNAR2, IFNGR1, IFNGR2, IL2RA, IL2RB, IL2RG, IL3RA, IL4R, IL5RA, IL6R, IL6ST, IL7R, IL9R, IL10RA, IL10RB, IL11RA, IL12RB1, IL12RB2, IL13RA1, IL13RA2, IL15RA, LEPR, LIFR, MPL, IL21R, IL20RA, IL20RB, PRLR, IL22RA1, CRLF2, OSMR, IL27RA) activates (+) STAT1; PTPN11 GRB2; PIK3R5
- PIK3R5 (any of PIK3R5, PIK3CA, PIK3CB, PIK3CD, PIK3CG, PIK3R1, PIK3R2, PIK3R3) activates (+) AKT3
- AKT3 (any of AKT3, AKT1, AKT2) activates (+) MTOR
- PTPN11 GRB2 activates (+) SOS1
- SOS1 (any of SOS1, SOS2) activates (+) HRAS
- HRAS activates (+) RAF1
- STAT1 (any of STAT1, STAT2, STAT3, STAT4, STAT5A, STAT5B, STAT6) activates (+) IRF9 STAT1 STAT1
- BCL2 activates (+) Apoptosis
- BCL2L1 activates (+) Apoptosis
- CDKN1A activates (+) Cell cycle
- CCND1 (any of CCND1, CCND2, CCND3) activates (+) Cell cycle
- PIM1 activates (+) Cell cycle
- MCL1 activates (+) Apoptosis
- MYC activates (+) Transcription regulation

Genes (158): AKT1, AKT2, AKT3, AOX1, BCL2, BCL2L1, CCND1, CCND2, CCND3, CDKN1A, CISH, CNTF, CNTFR, CREBBP, CRLF2, CSF2, CSF2RA, CSF2RB, CSF3, CSF3R, CSH1, CSH2, CTF1, EP300, EPO, EPOR, FHL1, GFAP, GH1, GH2, GHR, GRB2, HRAS, IFNA1, IFNA10, IFNA13, IFNA14, IFNA16, IFNA17, IFNA2, IFNA21, IFNA4, IFNA5, IFNA6, IFNA7, IFNA8, IFNAR1, IFNAR2, IFNB1, IFNE, IFNG, IFNGR1, IFNGR2, IFNK, IFNL1, IFNL2, IFNL3, IFNLR1, IFNW1, IL10, IL10RA, IL10RB, IL11, IL11RA, IL12A, IL12B, IL12RB1, IL12RB2, IL13, IL13RA1, IL13RA2, IL15, IL15RA, IL17D, IL19, IL2, IL20, IL20RA, IL20RB, IL21, IL21R, IL22, IL22RA1, IL22RA2, IL23A, IL23R, IL24, IL27RA, IL2RA, IL2RB, IL2RG, IL3, IL3RA, IL4, IL4R, IL5, IL5RA, IL6, IL6R, IL6ST, IL7, IL7R, IL9, IL9R, IRF9, JAK1, JAK2, JAK3, LEP, LEPR, LIF, LIFR, MCL1, MPL, MTOR, MYC, OSM, OSMR, PIAS1, PIAS2, PIAS3, PIAS4, PIK3CA, PIK3CB, PIK3CD, PIK3CG, PIK3R1, PIK3R2, PIK3R3, PIK3R5, PIM1, PRL, PRLR, PTPN11, PTPN2, PTPN6, RAF1, SOCS1, SOCS2, SOCS3, SOCS4, SOCS5, SOCS6, SOCS7, SOS1, SOS2, STAM, STAM2, STAT1, STAT2, STAT3, STAT4, STAT5A, STAT5B, STAT6, THPO, TSLP, TYK2